Organism: Silicibacter pomeroyi DSS-3
Source: RegPrecise 3
Regulator type: Transcription factor
Size: 5 genes in 2 operons
Method: comparative genomics reconstruction; positions are relative to the first gene's start codon

Regulated operons:
- SPOA0374-SPOA0373-SPOA0372. Site: CTGTCACCCG-(12)-CTGTCACTTT at -96 (score 8.8). Genes: SPOA0374: TRAP-type C4-dicarboxylate transport system, periplasmic component; SPOA0373: TRAP-type C4-dicarboxylate transport system, large permease component; SPOA0372: TRAP-type C4-dicarboxylate transport system, small permease component.
- COG-MhpC-COG1012 (PutA). Site: CTGTCCCTTC-(12)-CTGTCTCTCG at 16 (score 8.4). Genes: COG-MhpC (SPOA0376): Epoxide hydrolase domain protein; COG1012 (PutA) (SPOA0377): NAD-dependent aldehyde dehydrogenase (EC 1.2.1.3).

Regulon: TauR2 regulon
Regulator family: GntR/MocR
Regulator locus tag: SPOA0375
Regulog: TauR2 - Rhodobacterales
